4-phenylbutyric acid (part 1 of 2)
Homo sapiens, Comparative Toxicogenomics Database, MeSH C075773

4-phenylbutyric acid results in decreased expression of mRNA:
- AARS1, AJUBA, CARS1, CITED2, CLDN1, CMSS1, CNIH4, CNOT2, CSDE1, DDX55, EEF1E1, EFTUD2, FARSB, FGF2, GAS5, GAS6, HMGA1, HNRNPA2B1, HNRNPC, ID1, IPO11, KMT5B, MAT2A, MIEF1, MRPS18C, MRPS22, NDE1, NIFK, NLN, NOLC1, NOM1, PAWR, PDCD2L, POLE4, POLR1H, POLR2A, PPIL1, RBM8A, RPL7A, SARNP, SLU7, SNX5, SOX4, SRSF10, SYVN1, TAX1BP1, TAX1BP3, TIMM50, TMED5, TMPO, TRA2A, TSR1, UBA6, UBE2W, UTP4, WDR4, WWTR1, XPO5, YTHDF2, ZBTB2 (PMID 14583596)
- BIRC5 (PMID 30481203)

4-phenylbutyric acid results in increased expression of mRNA:
- AARS1, AHSA1, AKR1C1, BCL6, CARS1, COL5A1, CSPG5, SLC44A2, EHD3, FAAH, FBLN1, GPX3, GRB10, GSTA4, HLA-E, HS6ST1, HSPA1A, HSPA2, HSPA4L, HSPH1, MT1F, MT1L, NR1D2, POLR2A, SLC67A1, TMED5, TSC2 (PMID 14583596)
- ACTA2 (PMID 30481203)
- PARK7 (PMID 21372141)

4-phenylbutyric acid results in decreased expression of protein:
- ATF4, HMGA2 (PMID 36473502)
- ATF6, EIF2AK3 (PMID 30796460)
- ATG4B, MAP1LC3B (PMID 36640941)
- ERN1, MAP3K5 (PMID 29444456)
- CXCL8 (PMID 17709599)
- HSPA5 (PMID 36005737)

4-phenylbutyric acid results in increased expression of protein:
- CDKN1A (PMID 23770000)
- ERN1 (PMID 33651226)
- MPC1 (PMID 38992767)
- PARK7 (PMID 21372141)
- SLC5A6 (PMID 36005737)
- SQSTM1 (PMID 36640941)

4-phenylbutyric acid results in decreased phosphorylation of protein:
- MAPK1, MAPK3 (PMID 34520753)
- MTOR (PMID 36640941)

4-phenylbutyric acid results in increased activity of protein mutant form:
- CFTR (PMID 15191910)

4-phenylbutyric acid results in increased phosphorylation of protein:
- DNM1L (PMID 33651226)

4-phenylbutyric acid results in increased expression of mRNA alternative form:
- EGFL7 (PMID 19116145)

4-phenylbutyric acid results in decreased expression of protein modified form:
- EIF2AK3 (PMID 36005737)

4-phenylbutyric acid affects the expression of protein:
- TUBB3 (PMID 18497984)

4-phenylbutyric acid results in decreased expression of protein alternative form:
- XBP1 (PMID 29444456)

Interactions in context:
- 4-phenylbutyric acid inhibits the reaction [Particulate Matter results in increased expression of ACSL4 protein] (PMID 36700298)
- 4-phenylbutyric acid inhibits the reaction [benzyloxycarbonylleucyl-leucyl-leucine aldehyde results in increased expression of ADAM17 protein] (PMID 27638906)
- 4-phenylbutyric acid inhibits the reaction [SFTPC protein mutant form results in increased expression of ADAM17 protein] (PMID 27638906)
- 4-phenylbutyric acid inhibits the reaction [Curcumin results in decreased phosphorylation of AKT1 protein] (PMID 36640941)
- 4-phenylbutyric acid inhibits the reaction [hydroquinone results in decreased phosphorylation of AKT1 protein] (PMID 37148176)
- 4-phenylbutyric acid inhibits the reaction [Lipopolysaccharides results in decreased phosphorylation of AKT1 protein] (PMID 28245985)
- 4-phenylbutyric acid inhibits the reaction [Palmitic Acid inhibits the reaction [INS protein results in increased phosphorylation of AKT1 protein]] (PMID 32283200)
- 4-phenylbutyric acid inhibits the reaction [Curcumin results in decreased phosphorylation of AKT2 protein] (PMID 36640941)
- 4-phenylbutyric acid inhibits the reaction [Curcumin results in decreased phosphorylation of AKT3 protein] (PMID 36640941)
- 4-phenylbutyric acid inhibits the reaction [Acrylamide results in increased expression of ATF4 protein] (PMID 27634458)
- 4-phenylbutyric acid inhibits the reaction [alpha-Chlorohydrin results in increased expression of ATF4 protein] (PMID 33651226)
- 4-phenylbutyric acid inhibits the reaction [Cantharidin results in increased expression of ATF4 protein] (PMID 35398186)
- 4-phenylbutyric acid inhibits the reaction [Cisplatin results in increased expression of ATF4 protein] (PMID 34533242)
- 4-phenylbutyric acid inhibits the reaction [Ficusin results in increased expression of ATF4 mRNA] (PMID 31364909)
- 4-phenylbutyric acid inhibits the reaction [flavokawain B results in increased expression of ATF4 protein] (PMID 30025493)
- 4-phenylbutyric acid inhibits the reaction [Leflunomide results in increased expression of ATF4 protein] (PMID 28988120)
- 4-phenylbutyric acid inhibits the reaction [perhexiline maleate results in increased expression of ATF4 protein] (PMID 33309543)
- 4-phenylbutyric acid inhibits the reaction [Potassium Dichromate results in increased expression of ATF4 protein] (PMID 36473502)
- 4-phenylbutyric acid inhibits the reaction [Pyrazinamide results in increased expression of ATF4 protein] (PMID 28063906)
- 4-phenylbutyric acid inhibits the reaction [Rifampin results in increased expression of ATF4 mRNA] (PMID 27470132)
- 4-phenylbutyric acid inhibits the reaction [Rifampin results in increased expression of ATF4 protein] (PMID 27470132)
- 4-phenylbutyric acid inhibits the reaction [SC-66 compound results in increased expression of ATF4 protein] (PMID 37741534)
- [4-phenylbutyric acid co-treated with alpha-Chlorohydrin] results in decreased expression of ATF6 protein (PMID 33651226)
- 4-phenylbutyric acid inhibits the reaction [benzyloxycarbonylleucyl-leucyl-leucine aldehyde results in increased expression of ATF6 protein] (PMID 27638906)
- 4-phenylbutyric acid inhibits the reaction [Cadmium Chloride results in increased expression of ATF6 protein] (PMID 30796460)
- 4-phenylbutyric acid inhibits the reaction [Ficusin results in increased expression of ATF6 mRNA] (PMID 31364909)
- 4-phenylbutyric acid inhibits the reaction [Ficusin results in increased expression of ATF6 protein] (PMID 31364909)
- 4-phenylbutyric acid inhibits the reaction [Glucosamine results in increased expression of ATF6 mRNA] (PMID 20165829)
- 4-phenylbutyric acid inhibits the reaction [hydroquinone results in decreased expression of ATF6 protein] (PMID 37148176)
- 4-phenylbutyric acid inhibits the reaction [hydroquinone results in increased expression of ATF6 protein] (PMID 36646296)
- 4-phenylbutyric acid inhibits the reaction [Lipopolysaccharides results in increased expression of ATF6 protein] (PMID 28245985)
- 4-phenylbutyric acid inhibits the reaction [SFTPC protein mutant form results in increased expression of ATF6 protein] (PMID 27638906)
- 4-phenylbutyric acid inhibits the reaction [Sodium Selenite results in increased expression of ATF6 protein] (PMID 34520753)
- 4-phenylbutyric acid inhibits the reaction [Cantharidin results in increased expression of ATG3 protein] (PMID 35398186)
- 4-phenylbutyric acid inhibits the reaction [Curcumin results in decreased expression of ATG4B protein] (PMID 36640941)
- 4-phenylbutyric acid inhibits the reaction [Ficusin results in increased expression of BAX protein] (PMID 31364909)
- 4-phenylbutyric acid inhibits the reaction [hydroquinone results in increased expression of BAX protein] (PMID 37148176)
- 4-phenylbutyric acid inhibits the reaction [Silver Compounds results in increased expression of BAX protein] (PMID 29306025)
- 4-phenylbutyric acid inhibits the reaction [tris(1,3-dichloro-2-propyl)phosphate results in increased expression of BAX protein] (PMID 27816613)
- 4-phenylbutyric acid promotes the reaction [Acetylcysteine inhibits the reaction [tris(1,3-dichloro-2-propyl)phosphate results in increased expression of BAX protein]] (PMID 27816613)
- Acetylcysteine promotes the reaction [4-phenylbutyric acid inhibits the reaction [tris(1,3-dichloro-2-propyl)phosphate results in increased expression of BAX protein]] (PMID 27816613)
- 4-phenylbutyric acid inhibits the reaction [Silver Compounds results in decreased expression of BCL2 protein] (PMID 29306025)
- 4-phenylbutyric acid inhibits the reaction [tris(1,3-dichloro-2-propyl)phosphate results in decreased expression of BCL2 protein] (PMID 27816613)
- 4-phenylbutyric acid promotes the reaction [Acetylcysteine inhibits the reaction [tris(1,3-dichloro-2-propyl)phosphate results in decreased expression of BCL2 protein]] (PMID 27816613)
- Acetylcysteine promotes the reaction [4-phenylbutyric acid inhibits the reaction [tris(1,3-dichloro-2-propyl)phosphate results in decreased expression of BCL2 protein]] (PMID 27816613)
- 4-phenylbutyric acid inhibits the reaction [Cadmium Chloride results in increased expression of BECN1 protein] (PMID 33127495)
- 4-phenylbutyric acid inhibits the reaction [Cantharidin results in increased expression of BECN1 protein] (PMID 35398186)
- 4-phenylbutyric acid inhibits the reaction [Ethylmercury Compounds results in increased expression of BECN1 protein] (PMID 27511942)
- 4-phenylbutyric acid inhibits the reaction [ochratoxin A results in increased expression of BECN1 protein] (PMID 36058351)
- 4-phenylbutyric acid inhibits the reaction [Particulate Matter results in increased expression of BECN1 protein] (PMID 36700298)
- 4-phenylbutyric acid inhibits the reaction [Cadmium Chloride results in increased expression of BNIP3 protein] (PMID 33127495)
- 4-phenylbutyric acid inhibits the reaction [alpha-Chlorohydrin results in increased expression of CAMKK2 protein] (PMID 33651226)
- 4-phenylbutyric acid inhibits the reaction [honokiol results in increased expression of CAPN2 protein] (PMID 34973135)
- 4-phenylbutyric acid inhibits the reaction [7,8-Dihydro-7,8-dihydroxybenzo(a)pyrene 9,10-oxide results in increased cleavage of CASP1 protein] (PMID 35297523)
- 4-phenylbutyric acid inhibits the reaction [hydroquinone results in increased cleavage of CASP1 protein] (PMID 36646296)
- 4-phenylbutyric acid inhibits the reaction [alpha-Chlorohydrin results in increased expression of and results in increased cleavage of CASP12 protein] (PMID 33651226)
- 4-phenylbutyric acid inhibits the reaction [hydroquinone results in increased expression of CASP12 protein] (PMID 36646296)
- 4-phenylbutyric acid inhibits the reaction [Lipopolysaccharides results in increased expression of CASP12 protein] (PMID 28245985)
- 4-phenylbutyric acid results in increased expression of and results in decreased cleavage of CASP12 protein (PMID 33651226)
- 4-phenylbutyric acid inhibits the reaction [benzyloxycarbonylleucyl-leucyl-leucine aldehyde results in increased cleavage of CASP3 protein] (PMID 27638906)
- 4-phenylbutyric acid inhibits the reaction [Cyclosporine results in increased cleavage of CASP3 protein] (PMID 35033536)
- 4-phenylbutyric acid inhibits the reaction [Ficusin results in increased activity of CASP3 protein] (PMID 31364909)
- 4-phenylbutyric acid inhibits the reaction [Potassium Dichromate results in increased expression of CASP3 protein modified form] (PMID 32569804)
- 4-phenylbutyric acid inhibits the reaction [Sertraline results in increased activity of CASP3 protein] (PMID 24865413)
- 4-phenylbutyric acid inhibits the reaction [SFTPC protein mutant form results in increased cleavage of CASP3 protein] (PMID 27638906)
- 4-phenylbutyric acid inhibits the reaction [Silver Compounds results in increased expression of CASP3 protein modified form] (PMID 29306025)
- 4-phenylbutyric acid inhibits the reaction [thymoquinone results in increased cleavage of CASP3 protein] (PMID 29981725)
- 4-phenylbutyric acid inhibits the reaction [usnic acid results in increased activity of CASP3 protein] (PMID 25870318)
- 4-phenylbutyric acid inhibits the reaction [Sertraline results in increased activity of CASP7 protein] (PMID 24865413)
- 4-phenylbutyric acid inhibits the reaction [usnic acid results in increased activity of CASP7 protein] (PMID 25870318)
- 4-phenylbutyric acid inhibits the reaction [Ficusin results in increased activity of CASP8 protein] (PMID 31364909)
- 4-phenylbutyric acid inhibits the reaction [alpha-Chlorohydrin results in increased cleavage of CASP9 protein] (PMID 33651226)
- 4-phenylbutyric acid inhibits the reaction [Potassium Dichromate results in increased expression of CASP9 protein modified form] (PMID 32569804)
- 4-phenylbutyric acid inhibits the reaction [Silver Compounds results in increased expression of CASP9 protein modified form] (PMID 29306025)
- 4-phenylbutyric acid inhibits the reaction [ochratoxin A results in decreased expression of CCNB1 protein] (PMID 36058351)
- 4-phenylbutyric acid inhibits the reaction [ochratoxin A results in decreased expression of CDC25C protein] (PMID 36058351)
- 4-phenylbutyric acid inhibits the reaction [ochratoxin A results in decreased expression of CDK1 protein] (PMID 36058351)
- [4-phenylbutyric acid co-treated with Decitabine] results in increased expression of CDKN1A mRNA (PMID 17210717)
- [4-phenylbutyric acid co-treated with Decitabine] results in increased expression of CDKN2A mRNA (PMID 17210717)
- 4-phenylbutyric acid inhibits the reaction [honokiol results in decreased activity of CEBPB protein] (PMID 34973135)
- 4-phenylbutyric acid results in increased activity of and affects the localization of CFTR protein mutant form (PMID 14583596)
- 4-phenylbutyric acid results in increased stability of and affects the localization of CFTR protein (PMID 15880796)
- 4-phenylbutyric acid inhibits the reaction [Potassium Dichromate results in decreased expression of COX4I1 protein] (PMID 36473502)
- 4-phenylbutyric acid inhibits the reaction [alpha-Chlorohydrin results in increased expression of and affects the localization of CST3 protein] (PMID 33651226)
- 4-phenylbutyric acid inhibits the reaction [benzyloxycarbonylleucyl-leucyl-leucine aldehyde results in increased cleavage of CTSD protein] (PMID 27638906)
- 4-phenylbutyric acid inhibits the reaction [SFTPC protein mutant form results in increased cleavage of CTSD protein] (PMID 27638906)
- [4-phenylbutyric acid co-treated with N-(2-cyclohexyloxy-4-nitrophenyl)methanesulfonamide] results in decreased expression of CXCL8 protein (PMID 17709599)
- 4-phenylbutyric acid inhibits the reaction [IL1B protein results in increased expression of CXCL8 mRNA] (PMID 17709599)
- 4-phenylbutyric acid inhibits the reaction [SC-66 compound results in increased expression of CYCS protein] (PMID 37741534)
- 4-phenylbutyric acid inhibits the reaction [Silver Compounds results in increased expression of CYCS protein] (PMID 29306025)
- 4-phenylbutyric acid inhibits the reaction [Acrylamide results in increased expression of DDIT3 mRNA] (PMID 27634458)
- 4-phenylbutyric acid inhibits the reaction [alpha-Chlorohydrin results in increased phosphorylation of DDIT3 protein] (PMID 33651226)
- 4-phenylbutyric acid inhibits the reaction [Amiodarone results in increased expression of DDIT3 mRNA] (PMID 25295624)
- 4-phenylbutyric acid inhibits the reaction [Amiodarone results in increased expression of DDIT3 protein] (PMID 25295624)
- 4-phenylbutyric acid inhibits the reaction [Cantharidin results in increased expression of DDIT3 protein] (PMID 35398186)
- 4-phenylbutyric acid inhibits the reaction [Cisplatin results in increased expression of DDIT3 protein] (PMID 34533242)
- 4-phenylbutyric acid inhibits the reaction [Cyclosporine results in increased expression of and affects the localization of DDIT3 protein] (PMID 35033536)
- 4-phenylbutyric acid inhibits the reaction [discretamine results in increased expression of DDIT3 protein] (PMID 32590070)
- 4-phenylbutyric acid inhibits the reaction [Ficusin results in increased expression of DDIT3 mRNA] (PMID 31364909)
- 4-phenylbutyric acid inhibits the reaction [flavokawain B results in increased expression of DDIT3 protein] (PMID 30025493)
- 4-phenylbutyric acid inhibits the reaction [fumonisin B1 results in increased expression of DDIT3 protein] (PMID 31891755)
- 4-phenylbutyric acid inhibits the reaction [hydroquinone results in increased expression of and affects the localization of DDIT3 protein] (PMID 24053669)
- 4-phenylbutyric acid inhibits the reaction [hydroquinone results in increased expression of DDIT3 protein] (PMID 36646296)
- 4-phenylbutyric acid inhibits the reaction [Leflunomide results in increased expression of DDIT3 protein] (PMID 28988120)
- 4-phenylbutyric acid inhibits the reaction [Lipopolysaccharides results in increased expression of DDIT3 protein] (PMID 28245985, 33677747)
- 4-phenylbutyric acid inhibits the reaction [nefazodone results in increased expression of DDIT3 protein] (PMID 27613715)
- 4-phenylbutyric acid inhibits the reaction [perhexiline maleate results in increased expression of DDIT3 protein] (PMID 33309543)
- 4-phenylbutyric acid inhibits the reaction [Pyrazinamide results in increased expression of DDIT3 protein] (PMID 28063906)
- 4-phenylbutyric acid inhibits the reaction [Rifampin results in increased expression of DDIT3 mRNA] (PMID 27470132)
- 4-phenylbutyric acid inhibits the reaction [SC-66 compound results in increased expression of DDIT3 protein] (PMID 37741534)
- 4-phenylbutyric acid inhibits the reaction [Sertraline results in increased expression of DDIT3 protein] (PMID 24865413)
- 4-phenylbutyric acid inhibits the reaction [thymoquinone results in increased expression of DDIT3 protein] (PMID 29981725)
- 4-phenylbutyric acid inhibits the reaction [tris(1,3-dichloro-2-propyl)phosphate results in increased expression of DDIT3 protein] (PMID 27816613)
- 4-phenylbutyric acid promotes the reaction [Acetylcysteine inhibits the reaction [tris(1,3-dichloro-2-propyl)phosphate results in increased expression of DDIT3 protein]] (PMID 27816613)
- Acetylcysteine promotes the reaction [4-phenylbutyric acid inhibits the reaction [tris(1,3-dichloro-2-propyl)phosphate results in increased expression of DDIT3 protein]] (PMID 27816613)
- 4-phenylbutyric acid inhibits the reaction [bisphenol A results in increased expression of DGAT1 mRNA] (PMID 36670177)
- 4-phenylbutyric acid inhibits the reaction [alpha-Chlorohydrin results in increased expression of and affects the localization of DNM1L protein] (PMID 33651226)
- 4-phenylbutyric acid inhibits the reaction [alpha-Chlorohydrin results in increased phosphorylation of DNM1L protein] (PMID 33651226)
- [Decitabine co-treated with 4-phenylbutyric acid] results in increased expression of EGFL7 mRNA alternative form (PMID 19116145)
- 4-phenylbutyric acid inhibits the reaction [Ficusin results in increased expression of EIF2A mRNA] (PMID 31364909)
- 4-phenylbutyric acid inhibits the reaction [benzyloxycarbonylleucyl-leucyl-leucine aldehyde results in increased phosphorylation of EIF2AK3 protein] (PMID 27638906)
- 4-phenylbutyric acid inhibits the reaction [Cadmium Chloride results in increased expression of EIF2AK3 protein] (PMID 30796460)
- 4-phenylbutyric acid inhibits the reaction [Cisplatin results in increased phosphorylation of EIF2AK3 protein] (PMID 34533242)
- 4-phenylbutyric acid inhibits the reaction [Ficusin results in increased phosphorylation of EIF2AK3 protein] (PMID 31364909)
- 4-phenylbutyric acid inhibits the reaction [hydroquinone results in increased expression of EIF2AK3 protein] (PMID 36646296)
- 4-phenylbutyric acid inhibits the reaction [Lipopolysaccharides results in increased phosphorylation of EIF2AK3 protein] (PMID 28245985)
- 4-phenylbutyric acid inhibits the reaction [mono-(2-ethylhexyl)phthalate results in increased expression of EIF2AK3 protein modified form] (PMID 36005737)
- 4-phenylbutyric acid inhibits the reaction [Potassium Dichromate results in increased expression of EIF2AK3 protein modified form] (PMID 32569804)
- 4-phenylbutyric acid inhibits the reaction [Pyrazinamide results in increased phosphorylation of EIF2AK3 protein] (PMID 28063906)
- 4-phenylbutyric acid inhibits the reaction [Rifampin results in increased expression of EIF2AK3 mRNA] (PMID 27470132)
- 4-phenylbutyric acid inhibits the reaction [Rifampin results in increased expression of EIF2AK3 protein] (PMID 27470132)
- 4-phenylbutyric acid inhibits the reaction [SC-66 compound results in increased phosphorylation of EIF2AK3 protein] (PMID 37741534)
- mono-(2-ethylhexyl)phthalate inhibits the reaction [4-phenylbutyric acid results in decreased expression of EIF2AK3 protein modified form] (PMID 36005737)
- 4-phenylbutyric acid inhibits the reaction [alpha-Chlorohydrin results in increased expression of and results in increased phosphorylation of EIF2S1 protein] (PMID 33651226)
- 4-phenylbutyric acid inhibits the reaction [Amiodarone results in increased phosphorylation of EIF2S1 protein] (PMID 25295624)
- 4-phenylbutyric acid inhibits the reaction [Atorvastatin results in increased phosphorylation of EIF2S1 protein] (PMID 20876807)
- 4-phenylbutyric acid inhibits the reaction [benzyloxycarbonylleucyl-leucyl-leucine aldehyde results in increased phosphorylation of EIF2S1 protein] (PMID 27638906)
- 4-phenylbutyric acid inhibits the reaction [bisphenol A results in increased phosphorylation of EIF2S1 protein] (PMID 36670177)
- 4-phenylbutyric acid inhibits the reaction [Cisplatin results in increased phosphorylation of EIF2S1 protein] (PMID 34533242)
- 4-phenylbutyric acid inhibits the reaction [Pyrazinamide results in increased phosphorylation of EIF2S1 protein] (PMID 28063906)
- 4-phenylbutyric acid inhibits the reaction [SFTPC protein mutant form results in increased phosphorylation of EIF2S1 protein] (PMID 27638906)
- 4-phenylbutyric acid inhibits the reaction [Sodium Selenite results in increased phosphorylation of EIF2S1 protein] (PMID 34520753)
- 4-phenylbutyric acid results in decreased expression of and results in increased phosphorylation of EIF2S1 protein (PMID 33651226)
- 4-phenylbutyric acid inhibits the reaction [alpha-Chlorohydrin results in increased expression of and results in increased phosphorylation of ERN1 protein] (PMID 33651226)
- 4-phenylbutyric acid inhibits the reaction [Asbestos, Amosite results in increased expression of ERN1 protein] (PMID 23885834)
- 4-phenylbutyric acid inhibits the reaction [Cadmium Chloride results in increased expression of ERN1 protein] (PMID 29444456, 30796460)
- 4-phenylbutyric acid inhibits the reaction [Hydrogen Peroxide results in increased expression of ERN1 protein] (PMID 23885834)
- 4-phenylbutyric acid inhibits the reaction [hydroquinone results in increased expression of ERN1 protein] (PMID 36646296)
- 4-phenylbutyric acid inhibits the reaction [Thapsigargin results in increased expression of ERN1 protein] (PMID 23885834)
- 4-phenylbutyric acid inhibits the reaction [bisphenol A results in increased expression of FASN mRNA] (PMID 36670177)
- 4-phenylbutyric acid inhibits the reaction [alpha-Chlorohydrin results in increased expression of FIS1 protein] (PMID 33651226)
- 4-phenylbutyric acid inhibits the reaction [Cadmium Chloride results in increased expression of FOXO3 protein] (PMID 33127495)
- 4-phenylbutyric acid inhibits the reaction [Rifampin results in increased expression of GPT protein] (PMID 27470132)
- 4-phenylbutyric acid inhibits the reaction [Particulate Matter results in decreased expression of GPX4 protein] (PMID 36700298)
- 4-phenylbutyric acid inhibits the reaction [7,8-Dihydro-7,8-dihydroxybenzo(a)pyrene 9,10-oxide results in increased cleavage of GSDMD protein] (PMID 35297523)
- 4-phenylbutyric acid inhibits the reaction [hydroquinone results in increased expression of GSDMD protein] (PMID 36646296)
- [4-phenylbutyric acid affects the acetylation of HDAC1 protein] which affects the expression of TUBB3 protein (PMID 18497984)
- 4-phenylbutyric acid inhibits the reaction [honokiol results in decreased expression of HDAC3 protein] (PMID 34973135)
- 4-phenylbutyric acid inhibits the reaction [Potassium Dichromate results in increased expression of HK2 protein] (PMID 32569804, 36473502)
- 4-phenylbutyric acid inhibits the reaction [Potassium Dichromate results in increased expression of HMGA2 protein] (PMID 36473502)
- HMGA2 protein inhibits the reaction [4-phenylbutyric acid results in increased expression of MPC1 protein] (PMID 38992767)
- 4-phenylbutyric acid inhibits the reaction [Isoniazid results in increased expression of HMOX1 mRNA] (PMID 40015660)
- 4-phenylbutyric acid inhibits the reaction [7,8-Dihydro-7,8-dihydroxybenzo(a)pyrene 9,10-oxide results in increased cleavage of HSPA5 protein] (PMID 35297523)
- 4-phenylbutyric acid inhibits the reaction [Amiodarone results in increased expression of HSPA5 mRNA] (PMID 25295624)
- 4-phenylbutyric acid inhibits the reaction [Cantharidin results in increased expression of HSPA5 protein] (PMID 35398186)
- 4-phenylbutyric acid inhibits the reaction [chromium hexavalent ion results in increased expression of HSPA5 protein] (PMID 38992767)
- 4-phenylbutyric acid inhibits the reaction [Curcumin results in decreased expression of HSPA5 protein] (PMID 36640941)
- 4-phenylbutyric acid inhibits the reaction [discretamine results in increased expression of HSPA5 protein] (PMID 32590070)
- 4-phenylbutyric acid inhibits the reaction [Ficusin results in increased expression of HSPA5 mRNA] (PMID 31364909)
- 4-phenylbutyric acid inhibits the reaction [Ficusin results in increased expression of HSPA5 protein] (PMID 31364909)
- 4-phenylbutyric acid inhibits the reaction [fumonisin B1 results in increased expression of HSPA5 protein] (PMID 31891755)
- 4-phenylbutyric acid inhibits the reaction [Glucosamine results in increased expression of HSPA5 mRNA] (PMID 20165829)
- 4-phenylbutyric acid inhibits the reaction [hydroquinone results in increased expression of HSPA5 protein] (PMID 36646296, 37148176)
- 4-phenylbutyric acid inhibits the reaction [Lipopolysaccharides results in increased expression of HSPA5 protein] (PMID 28245985, 33677747)
- 4-phenylbutyric acid inhibits the reaction [Potassium Dichromate results in increased expression of HSPA5 protein] (PMID 32569804)
- 4-phenylbutyric acid inhibits the reaction [Pyrazinamide results in increased expression of HSPA5 protein] (PMID 28063906)
- 4-phenylbutyric acid inhibits the reaction [Rifampin results in increased expression of HSPA5 mRNA] (PMID 27470132)
- 4-phenylbutyric acid inhibits the reaction [Rifampin results in increased expression of HSPA5 protein] (PMID 27470132)
- 4-phenylbutyric acid inhibits the reaction [SC-66 compound results in increased expression of HSPA5 protein] (PMID 37741534)
- 4-phenylbutyric acid inhibits the reaction [thymoquinone results in increased expression of HSPA5 protein] (PMID 29981725)
- 4-phenylbutyric acid inhibits the reaction [tributyltin results in increased expression of HSPA5 protein] (PMID 23743301)
- 4-phenylbutyric acid inhibits the reaction [tris(1,3-dichloro-2-propyl)phosphate results in increased expression of HSPA5 protein] (PMID 27816613)
- 4-phenylbutyric acid promotes the reaction [Acetylcysteine inhibits the reaction [tris(1,3-dichloro-2-propyl)phosphate results in increased expression of HSPA5 protein]] (PMID 27816613)
- Acetylcysteine promotes the reaction [4-phenylbutyric acid inhibits the reaction [tris(1,3-dichloro-2-propyl)phosphate results in increased expression of HSPA5 protein]] (PMID 27816613)
- mono-(2-ethylhexyl)phthalate inhibits the reaction [4-phenylbutyric acid results in decreased expression of HSPA5 protein] (PMID 36005737)
